# MntR - Clostridia-1

Organism: Clostridia-1
Source: RegPrecise 3
Regulator type: Transcription factor
Regulation mode: repressor
Genomes: Clostridium beijerincki NCIMB 8052 (2 genes); Clostridium acetobutylicum ATCC 824 (1 genes); Clostridium novyi NT (3 genes)
Most common sites: TAATTTAGACTAGGCTAAGAAA, TTTCTTAGCCTAGTCTAAATTA, AAATTTAGTTTAATCTAACTTT, AAAATTAGCTTAGTCTAACTTT, AAAGTTAGACTAAGCTAATTTT

Regulated gene orthologs, most conserved first:
- mntH (Manganese transport protein, NRAMP family): 2 of 3 genomes (Cbei_4070, CAP0063)
- mntR (Mn-dependent transcriptional regulator, DtxR family): 2 of 3 genomes (Cbei_4069, NT01CX_2309)
- feoA (Ferrous iron transport protein A): 1 of 3 genomes (NT01CX_2308)
- feoB (Ferrous iron transport protein B): 1 of 3 genomes (NT01CX_2307)

Biological process: Manganese homeostasis
Effector: Manganese ion, (Mn2+)
Regulator family: DtxR
